A KEGG ortholog group

## Pathways
* Cytokine-cytokine receptor interaction (map04060)

## Functional classification
* KEGG Orthology (KO) > Brite Hierarchies > Protein families: signaling and cellular processes > Cytokines and neuropeptides
* Cytokines and neuropeptides > Cytokines > Chemokines

Name of this ortholog: C-X-C motif chemokine 17
KEGG ortholog K22627
Symbol: CXCL17

## Genes in model organisms
* Homo sapiens (human): CXCL17
* Mus musculus (house mouse): Cxcl17
* Rattus norvegicus (rat): Cxcl17

## References
* Weinstein EJ et al. VCC-1, a novel chemokine, promotes tumor growth. Biochem Biophys Res Commun 350:74-81 (2006) PMID:16989774
